# Parp1-Parp2-Ttf1-Xrcc5-Xrcc6 complex
Organism: Mus musculus
Source: CORUM 5.0

Subunits:
Parp1
Parp2
Ttf1
Xrcc5
Xrcc6